Protein: Brsk1 (BR serine/threonine kinase 1)
Species: Rattus norvegicus
Database: PhosphoSitePlus regulatory sites
Protein type: EC 2.7.11.1; EC 2.7.11.26; KINASE; Kinase, protein; Protein kinase, CAMK; Protein kinase, Ser/Thr (non-receptor)
UniProt: B2DD29

Modified sites with a known effect (1):
- T189 phosphorylation: VGDSLLEtSCGSPHY | domain Pkinase | function: intracellular localization; enzymatic activity, induced | note: activation of Sad kinases in the axon during development;  Sad kinases are required for the survival of cortical neurons | PMID 18324781; 22020259; 29698519
